TM7SF2 (transmembrane 7 superfamily member 2)
Signalling relations curated in SPIKE. Organism: Homo sapiens.

Interacts with: RAP2A (Y2H) [PMID 18624398]